Organism: Bacillus anthracis (strain A0248)

Sub-pathway: D-ribose 5-phosphate from beta-D-ribopyranose
Step 1 of 2: D-ribose pyranase, gene rbsD (BAA_0750), UniProt C3P0E9, EC 5.4.99.62
  beta-D-ribopyranose = beta-D-ribofuranose [RHEA:25432]
  Location: Cytoplasm
  Evidence for the pathway: by sequence model

Pathway: D-ribose degradation (carbohydrate metabolism) in Bacillus anthracis (strain A0248).
